Pathway: glycerophospholipid metabolism
Organism: Pyrobaculum aerophilum (strain ATCC 51768 / DSM 7523 / JCM 9630 / CIP 104966 / NBRC 100827 / IM2)

Class: Membrane lipid metabolism

Member: Geranylgeranylglyceryl phosphate synthase, gene PAE3045, UniProt Q8ZTX5, EC 2.5.1.41
  sn-glycerol 1-phosphate + (2E,6E,10E)-geranylgeranyl diphosphate = sn-3-O-(geranylgeranyl)glycerol 1-phosphate + diphosphate [RHEA:23404]
  Cofactors: Mg(2+)
  Location: Cytoplasm
  Evidence for the pathway: by sequence model
Member: CDP-archaeol synthase, gene carS (PAE0660), UniProt Q8ZYR4, EC 2.7.7.67
  2,3-bis-O-(geranylgeranyl)-sn-glycerol 1-phosphate + CTP + H(+) = CDP-2,3-bis-O-(geranylgeranyl)-sn-glycerol + diphosphate [RHEA:25690]
  Cofactors: Mg(2+)
  Location: Cell membrane; Multi-pass membrane protein
  Evidence for the pathway: by sequence model
Member: Glycerol-1-phosphate dehydrogenase [NAD(P)+], gene egsA (PAE1685), UniProt Q8ZWP5, EC 1.1.1.261
  sn-glycerol 1-phosphate + NAD(+) = dihydroxyacetone phosphate + NADH + H(+) [RHEA:21412]
  sn-glycerol 1-phosphate + NADP(+) = dihydroxyacetone phosphate + NADPH + H(+) [RHEA:21416]
  Cofactors: Zn(2+)
  Location: Cytoplasm
  Evidence for the pathway: by sequence model
